Causal activity model. Organism: Mus musculus.

1. activity of Gusb [PMID 36355797]
   is causally upstream of or within step 2 (cranial skeletal system development) [PMID 36355797]
2. cranial skeletal system development
   midfacial hypoplasia
3. activity of Gusb [PMID 36355797]
   is causally upstream of or within step 4 (response to peptide hormone) [PMID 36355797]
4. response to peptide hormone
   occurs in: cranium [PMID 36355797]
5. activity of Gusb [PMID 36355797]
   is causally upstream of or within step 6 (endochondral ossification) [PMID 36355797]
6. endochondral ossification
   occurs in: cranium [PMID 36355797]
   midfacial hypoplasia
7. activity of Gusb [PMID 36355797]
   is causally upstream of or within step 8 (homeostasis of number of cells) [PMID 36355797]
8. homeostasis of number of cells
   increased number of swelling cells in the resting zone of the spheno-occipital synchondrosis
9. activity of Gusb [PMID 36355797]
   is causally upstream of or within step 10 (cell morphogenesis) [PMID 36355797]
10. cell morphogenesis
   increased number of swelling cells in the resting zone of the spheno-occipital synchondrosis
11. activity of Gusb [PMID 36355797]
   is causally upstream of or within step 12 (cell growth) [PMID 36355797]
12. cell growth
   increased number of swelling cells in the resting zone of the spheno-occipital synchondrosis
13. activity of Gusb [PMID 36355797]
   is causally upstream of or within step 14 (bone development) [PMID 36355797]
14. bone development
   occurs in: spinal cord central canal [PMID 36355797]

Gene products: Gusb

Model: Gusb mouse PMID:36355797